# STMN2
Organism: Homo sapiens
Identifier: Q93045
Protein name: Stathmin-2

Regulation collected from pathway and interaction resources:
1. MAPK8 (Mitogen-activated protein kinase 8) activates STMN2 [HPRD, NetworKIN, PhosphoSite, REACH, RLIMS-P, Sparser, Wang, iPTMnet, phosphoELM; PMID 17570479, 23893240, 24589734, 25869138, 16618812]
2. CDK1 (Cyclin-dependent kinase 1) acts on STMN2 [HPRD, NetworKIN, PhosphoPoint, PhosphoSite, iPTMnet, phosphoELM; PMID 9126608, 9525956, 11718727, 17570479]
3. MAPK3 (Mitogen-activated protein kinase 3) inhibits STMN2 [HPRD, PhosphoPoint, PhosphoSite, SIGNOR, iPTMnet, phosphoELM; PMID 9126608, 9525956, 11718727]
4. PRKACA (cAMP-dependent protein kinase catalytic subunit alpha) inhibits STMN2 [HPRD, HPRD-phos, PhosphoPoint, PhosphoSite, SIGNOR, iPTMnet; PMID 9126608, 9525956]
5. MAPK10 (Mitogen-activated protein kinase 10) inhibits STMN2 [HPRD, PhosphoPoint, PhosphoSite, SIGNOR, iPTMnet, phosphoELM; PMID 11718727]
6. PAK4 (Serine/threonine-protein kinase PAK 4) acts on STMN2 [PhosphoSite, Sparser, iPTMnet; PMID 32549768]
7. Signalling regulators without a cited paper, each acts on STMN2: MAPK1, MAPK15, MAPK4, MAPK6, MAPK7, MAPK9, NLK [HPRD, PhosphoSite, phosphoELM]; TRIM24 [PhosphoPoint]
8. CTNNB1 (Catenin beta-1) induces transcription of STMN2 [TFactS; PMID 16712787, 17273793]
9. CTNNBIP1 (Beta-catenin-interacting protein 1) regulates transcription of STMN2 [TRRUST; PMID 16712787]
10. Transcription factors without a cited paper, each represses transcription of STMN2: REST [HOCOMOCO, JASPAR, ReMap, TFactS, DoRothEA confidence C]
11. Phosphorylation at Ser50 by PRKACA [HPRD, KEA, PhosphoSite, SIGNOR; PMID 9126608, 9525956]; PAK4 [PhosphoSite, Sparser; PMID 32549768]
12. Phosphorylation at Ser62 by MAPK3 [HPRD, KEA, PhosphoSite, SIGNOR, phosphoELM; PMID 11718727, 9126608, 9525956]; MAPK10 [HPRD, PhosphoSite, SIGNOR, phosphoELM; PMID 11718727]; MAPK8 [HPRD, KEA, PhosphoSite, phosphoELM; PMID 17570479]; MAPK1 [HPRD, PhosphoSite, phosphoELM]; MAPK6 [HPRD, PhosphoSite, phosphoELM]; MAPK4 [HPRD, PhosphoSite, phosphoELM]; MAPK7 [HPRD, PhosphoSite, phosphoELM]; MAPK15 [HPRD, PhosphoSite, phosphoELM]; MAPK9 [HPRD, PhosphoSite, phosphoELM]; NLK [HPRD, PhosphoSite, phosphoELM]
13. Phosphorylation at Ser73 by MAPK3 [HPRD, KEA, PhosphoSite, SIGNOR, phosphoELM; PMID 11718727, 9126608, 9525956]; CDK1 [HPRD, KEA, PhosphoSite, phosphoELM; PMID 11718727, 9126608, 9525956]; MAPK10 [HPRD, PhosphoSite, SIGNOR, phosphoELM; PMID 11718727]; MAPK8 [HPRD, PhosphoSite, REACH, RLIMS-P, Sparser, phosphoELM; PMID 16618812]; MAPK1 [HPRD, PhosphoSite, phosphoELM]; MAPK6 [HPRD, PhosphoSite, phosphoELM]; MAPK4 [HPRD, PhosphoSite, phosphoELM]; MAPK7 [HPRD, PhosphoSite, phosphoELM]; MAPK15 [HPRD, PhosphoSite, phosphoELM]; MAPK9 [HPRD, PhosphoSite, phosphoELM]; NLK [HPRD, PhosphoSite, phosphoELM]
14. Phosphorylation at Ser97 by PRKACA [HPRD, KEA, PhosphoSite, SIGNOR; PMID 9126608, 9525956]
15. Binding partners, no direction known: EEF1A1 [HPRD, SPIKE; PMID 16169070]; GPRASP1 [HPRD, SPIKE; PMID 16169070]; MBD3 [HINT, HuRI; PMID 33961781]; RGS20 [HPRD, SPIKE; PMID 11882662, 16189514]; RGS6 [HPRD, Lit-BM-17; PMID 12140291]; SESTD1 [HuRI, IntAct; PMID 32296183]; TEX11 [HINT, HPRD, HuRI, InnateDB, IntAct, SPIKE; PMID 30217970, 16189514, 25416956, 16713569]; TRPC5 [HPRD, TRIP; PMID 12858178]

Intercellular roles and location: intracellular